beta-Hexaprene
KEGG compound C21717

[Reactions]
* all-trans-Hexaprenyl diphosphate <=> beta-Hexaprene + Diphosphate (R11854, EC 4.2.3.188)
